Reaction: Fusidic acid [side 1] = Fusidic acid [side 2]
Mass and charge balanced. Transport between compartments.
Compounds:
- Fusidic acid (MNXM1106690; biggM:fusa)

The same reaction in each source database:
- BiGG: Fusidic acid [model boundary] = Fusidic acid [extracellular]
- BiGG: Fusidic acid [periplasm] = Fusidic acid [extracellular]

Names: Fusidic acid exchange; Fusidic acid transport via diffusion (extracellular to periplasm)

Source identifiers: BiGG EX_fusa_e, BiGG FUSAtex
MetaNetX MNXR192689
